Regulated entity: CUEDC1
Type: protein
Organism: Homo sapiens
Identifier: Q9NWM3
Protein name: CUE domain-containing protein 1

Curated causal relations that act on it:
1. SMURF1 (E3 ubiquitin-protein ligase SMURF1) acts, with unknown effect, on CUEDC1 by ubiquitination.
  Evidence (PMID 20804422; in vitro): Recombinant proteins were used to profile substrate ubiquitination by the Smurf1 ubiquitin ligase on a global scale using protein microarrays. T Proteins ubiquitinated on the protein microarray were confirmed as potential substrates of the Smurf1 activity using an off chip in vitro ubiquitination assay.